Organism: Streptomyces sp. (strain C5)

Member: Anthracycline acyl carrier protein DauA, gene dauA, UniProt Q53878
  Function: Involved in the biosynthesis of aklanonate which is an important precursor common to the formation of the clinically significant anthracyclines such as carminomycin, daunorubicin (daunomycin), rhodomycin, aclacinomycin T (aklavin) and aclacinomycin A (aclarubicin). These compounds are aromatic polyketide antibiotics that exhibit high cytotoxicity and are widely applied in the chemotherapy of a variety of cancers.
Member: Aklanonic acid methyltransferase DauC, gene dauC, UniProt Q55214, EC 2.1.1.288
  aklanonate + S-adenosyl-L-methionine = methyl aklanonate + S-adenosyl-L-homocysteine [RHEA:37875] PMID:7836284
Member: Aklanonic acid methyl ester cyclase DauD, gene dauD, UniProt Q55215, EC 5.5.1.23
  methyl aklanonate = aklaviketone [RHEA:37879] PMID:7836284
  Function: Involved in the biosynthesis of aklavinone which is an important precursor common to the formation of the clinically significant anthracyclines such as carminomycin, daunorubicin (daunomycin), rhodomycin, aclacinomycin T (aklavin) and aclacinomycin A (aclarubicin). These compounds are aromatic polyketide antibiotics that exhibit high cytotoxicity and are widely applied in the chemotherapy of a variety of cancers. Catalyzes the cyclization of aklanonic acid methyl ester to yield aklaviketone.
Member: Aklaviketone reductase DauE, gene dauE, UniProt Q53882, EC 1.1.1.362
  aklavinone + NADP(+) = aklaviketone + NADPH + 2 H(+) [RHEA:37411] PMID:8655529
  Function: Involved in the biosynthesis of aklavinone which is an important precursor common to the formation of the clinically significant anthracyclines such as carminomycin, daunorubicin (daunomycin), rhodomycin, aclacinomycin T (aklavin) and aclacinomycin A (aclarubicin). These compounds are aromatic polyketide antibiotics that exhibit high cytotoxicity and are widely applied in the chemotherapy of a variety of cancers. Catalyzes the NADPH-specific conversion of aklaviketone to yield aklavinone. It can also convert maggiemycin and 7-oxodaunomycinone to epsilon-rhodomycinone and daunomycinone, respectively.
Member: Carminomycin 4-O-methyltransferase DauK, gene dauK, UniProt Q55216, EC 2.1.1.292
  carminomycin + S-adenosyl-L-methionine = daunorubicin + S-adenosyl-L-homocysteine + H(+) [RHEA:38311] PMID:8360627, PMID:9098063
  Regulation: Strongly inhibited by S-adenosyl-L-homocysteine and weakly by adenine and methionine.
  Function: Involved in the biosynthesis of the anthracyclines carminomycin and daunorubicin (daunomycin) which are aromatic polyketide antibiotics that exhibit high cytotoxicity and are widely applied in the chemotherapy of a variety of cancers. In vivo, catalyzes the transfer of a methyl group from S-adenosyl-L-methionine to the 4-O-position of carminomycin to form daunorubicin. In vitro, it also methylates the anthracyclines rhodomycin D (10-carbomethoxy-13-deoxycarminomycin), 10-carboxy-13-deoxycarminomycin, 13-deoxy-carminomycin and 13-dihydrocarminomycin at the 4-hydroxyl position.
Member: Rhodomycin D methylesterase DauP, gene dauP, UniProt Q55217, EC 3.1.1.-
  rhodomycin D + H2O = 10-carboxy-13-deoxycarminomycin + methanol + H(+) [RHEA:40247] PMID:9098063
  4-O-methylrhodomycin D + H2O = 10-carboxy-13-deoxydaunorubicin + methanol + H(+) [RHEA:40251] PMID:9098063
Member: Anthracycline biosynthesis protein DauV, gene dauV, UniProt Q55078
  Function: Involved in the biosynthesis of the anthracyclines carminomycin and daunorubicin (daunomycin) which are aromatic polyketide antibiotics that exhibit high cytotoxicity and are widely applied in the chemotherapy of a variety of cancers. Acts jointly with DoxA in the conversion of 13-deoxycarminomycin and 13-deoxydaunorubicin to yield carminomycin and daunorubicin, respectively (By similarity).
Member: Cytochrome P-450 monooxygenase DoxA, gene doxA, UniProt Q59971, EC 1.14.13.181
  13-deoxydaunorubicin + NADPH + O2 + H(+) = 13-dihydrodaunorubicin + NADP(+) + H2O [RHEA:37851] PMID:11463295, PMID:8655530, PMID:9098063, PMID:9864343
  13-dihydrodaunorubicin + NADPH + O2 + H(+) = daunorubicin + NADP(+) + 2 H2O [RHEA:37847] PMID:11463295, PMID:8655530, PMID:9098063, PMID:9864343
  13-deoxycarminomycin + NADPH + O2 + H(+) = 13-dihydrocarminomycin + NADP(+) + H2O [RHEA:56360] PMID:11463295, PMID:8655530, PMID:9098063, PMID:9864343
  13-dihydrocarminomycin + NADPH + O2 + H(+) = carminomycin + NADP(+) + 2 H2O [RHEA:56364] PMID:11463295, PMID:8655530, PMID:9098063, PMID:9864343
  Cofactors: heme
  Regulation: Strongly inhibited by dithiothreitol and high ionic strength buffers.
  Location: Cytoplasm

Pathway: daunorubicin biosynthesis (antibiotic biosynthesis) in Streptomyces sp. (strain C5).
